MNXR131250: beta-glucosidase

Reaction: (2S)-naringenin 7-O-beta-D-glucoside + H2O = beta-D-glucose + naringenin
Mass and charge balanced.
Compounds:
- (2S)-naringenin 7-O-beta-D-glucoside (MNXM1108310; chebi:28327), C21H22O10, charge 0, SMILES O=C1C[C@@H](C2=CC=C(O)C=C2)OC2=C1C(O)=CC(O[C@@H]1O[C@H](CO)[C@@H](O)[C@H](O)[C@H]1O)=C2
- H2O (WATER; mnx:WATER), H2O, charge 0, SMILES [H]O[H]
- beta-D-glucose (MNXM1364060; chebi:15903), C6H12O6, charge 0, SMILES OC[C@H]1O[C@@H](O)[C@H](O)[C@@H](O)[C@@H]1O
- naringenin (MNXM738153; chebi:50202), C15H12O5, charge 0, SMILES O=C1CC(C2=CC=C(O)C=C2)OC2=CC(O)=CC(O)=C12
EC numbers: 3.2.1.21 (beta-glucosidase)

The same reaction in each source database:
- SABIO-RK 12346: H2O + Naringenin 7-O-beta-D-glucoside = beta-D-Glucose + Naringenin
